# The Human Immunodeficiency Virus Type 1 (HIV-1) Fusion Peptide (HIV-FP) Family (TC 1.G.16)

Transporter Classification Database family. Class 1: Channels/Pores; subclass 1.G: Viral Fusion Pores. 4 transport systems.

1.G.16.1.1  The HIV Env protein of 68 aas containing the 20 aa fusion peptide (Apellániz et al. 2014). A longer Env protein (199 aas) has UniProt acc# E3SW33.
  Example: HIV-FP of Immunodificiency Virus type 1 [Retroviridae]
  Substrates: molecule
  Protein: Q76158 - Env protein - Human immunodeficiency virus 1 - 1 TMS

1.G.16.1.2  SIV fusion N-terminal peptide of 22 aas contained within this 86 aa peptide and one N-terminal TMS. Called Pg41 or Env.
  Example: Env protein fragment of Simian Immunodeficiency Virus [Retroviridae]
  Substrates: molecule
  Protein: Q87768 - Gp41 - Simian immunodeficiency virus (SIV) - 1 TMS

1.G.16.1.3  Envelope glycoprotein 160, GP160, Env protein of 854 aas. This is the intact protein from which GP41 is derived by proteolysis. Envelope glycoprotein gp160 oligomerizes in the host endoplasmic reticulum predominantly into trimers. Gp160 transits in the host Golgi, where glycosylation is completed. The precursor is then proteolytically cleaved in the trans-Golgi and thereby activated by cellular furin or furin-like proteases to produce gp120 and gp41. Transmembrane protein gp41 is a class I viral fusion protein (Chen 2019). The protein has at least 3 conformational states: pre-fusion native state, pre-hairpin intermediate state, and post-fusion hairpin state. During fusion of viral and target intracellular membranes, the coiled coil regions (heptad repeats) assume a trimer-of-hairpins structure, positioning the fusion peptide in close proximity to the C-terminal region of the ectodomain. The formation of this structure appears to drive apposition and subsequent fusion of viral and target cell membranes. Complete fusion occurs in host cell endosomes and is dynamin-dependent, however some lipid transfer might occur at the plasma membrane. The virus undergoes clathrin-dependent internalization long before endosomal fusion, thus minimizing the surface exposure of conserved viral epitopes during fusion and reducing the efficacy of inhibitors targeting these epitopes. Membranes fusion leads to delivery of the nucleocapsid into the cytoplasm (Klug et al. 2017). The C- and the N-terminal regions of the glycoprotein 41 ectodomain fuse membranes enriched and not enriched with cholesterol, respectively (Shnaper et al. 2004).
  Example: GP160 of Homo sapiens
  Substrates: molecule
  Protein: env (P04578) - Envelope glycoprotein gp160 - Human immunodeficiency virus type 1 group M subtype B (isolate HXB2) (HIV-1) - 3 TMS - Virion membrane / Peripheral membrane protein
  Structures: 1AIK, 1DF4, 1DF5, 1DLB, 1G9M, 1GC1, 1GZL, 1K33, 1K34, 1MZI, 1RZJ, 2ME1, 2MG1, 2MG2, 2MG3, 2NY7, 2PV6, 2XRA, 3D0V, 3DNL, 3DNN, 3DNO, 3IDX, 3IDY, 3J70, 3TYG, 3VIE, 4JPJ, 4JPK, 4YDV, 4ZTO, 5C0R, 5C0S, 5CIL, 5CIN, 5CMU, 5CMZ, 5CN0, 1FAV, 3DRO, 3MNW, 3MNZ, 5BN0, 5DD0, 5GHW, 5H0N, 5HFL, 5HFM, 5HM1, 5IVX, 5KA5, 5KA6, 5NVP, 5NWU, 5NWW, 5TKJ, 5TKK, 5WDF, 5X08, 5YB2, 5YB3, 5YB4, 5YC0, 5Z0W, 5ZCX, 6B9K, 6BXP, 6BXQ, 6DE7, 6DLN, 6J5E, 6JQK, 6MQC, 6MQE, 6MQM, 6MQR, 6MQS, 6N16, 6NCP, 6NPR, 6O3G, 6O3J, 6O3L, 6O42, 6P60, 6P7H, 6P8D, 6PDR, 6PDS, 6PDU, 6PEC, 6PEF, 6PSA, 6RYF, 6SNC, 6SND, 6SNE, 6UBI, 6UCE, 6UCF, 6UJU, 6UJV

1.G.16.1.4  
  Protein: env (P23422) - Envelope glycoprotein gp160 - Maedi visna virus (strain 1514 / clone LV1-1KS1) (MVV) (Visna lentivirus)